MNXR147499: N-(long-chain-acyl)ethanolamine amidohydrolase

Reaction: N-(Long-chain-acyl)ethanolamine (MNXM1108254) + H2O (WATER) = ethanolamine (MNXM218) + Long-chain carboxylate (MNXM726857)
Not balanced or not checked.
Compounds:
- N-(Long-chain-acyl)ethanolamine (MNXM1108254; keggC:C04080), C3H6NO2*, charge 0, SMILES [*]C(=O)NCCO
- H2O (WATER; mnx:WATER), H2O, charge 0, SMILES [H]O[H]
- ethanolamine (MNXM218; chebi:57603), C2H8NO, charge 1, SMILES [NH3+]CCO
- Long-chain carboxylate (MNXM726857; keggC:C00347), C3H5O2*, charge 0, SMILES [*]CCC(=O)O
EC numbers: 3.5.1.60 (N-(long-chain-acyl)ethanolamine deacylase)

The same reaction in each source database:
- KEGG R02041 (N-(long-chain-acyl)ethanolamine amidohydrolase): N-(Long-chain-acyl)ethanolamine + H2O <=> Long-chain carboxylate + Ethanolamine
